OptFlux repository model iAK692: D-glucose exchange
Organism: an organism that the file does not name
4 reactions.

1. LGLUCtex
   alpha-D-glucose [extra_organism] ⇌ alpha-D-glucose [cytosol]

2. DGLUCtex
   beta-D-glucose [cytosol] ⇌ beta-D-glucose [extra_organism] Closed in the default model.

Boundary reactions, extra_organism2, closed by default: alpha-D-glucose.

Boundary reactions, extra_organism, closed by default: beta-D-glucose.